4-aminosalicylate + (7,8-dihydropterin-6-yl)methyl diphosphate = 2-hydroxy-7,8-dihydropteroate + diphosphate
Rhea reaction RHEA:53732

Left side:
- 4-aminosalicylate [4-aminosalicylate(1−)]: CHEBI:137598; formula C7H6NO3, charge -1; SMILES Nc1ccc(C(=O)[O-])c(O)c1
- (7,8-dihydropterin-6-yl)methyl diphosphate [(7,8-dihydropterin-6-yl)methyl diphosphate(3−)]: CHEBI:72950; formula C7H8N5O8P2, charge -3; SMILES Nc1nc2c(c(=O)[nH]1)N=C(COP(=O)([O-])OP(=O)([O-])[O-])CN2
Right side:
- 2-hydroxy-7,8-dihydropteroate: CHEBI:137600; formula C14H13N6O4, charge -1; SMILES Nc1nc2c(c(=O)[nH]1)N=C(CNc1ccc(C(=O)[O-])c(O)c1)CN2
- diphosphate [diphosphate(3−)]: CHEBI:33019; formula HO7P2, charge -3; SMILES O=P([O-])([O-])OP(=O)([O-])O
Reaction SMILES (left to right): NC1=CC=C(C(=O)[O-])C(O)=C1.NC1=NC2=C(N=C(COP(=O)([O-])OP(=O)([O-])[O-])CN2)C(=O)N1>>NC1=NC2=C(N=C(CNC3=CC=C(C(=O)[O-])C(O)=C3)CN2)C(=O)N1.O=P([O-])([O-])OP(=O)([O-])O
Status: approved, chemically balanced.

Enzymes curated in Swiss-Prot (2 proteins, 2 organisms):
- Mycobacterium tuberculosis (strain ATCC 25618 / H37Rv): folP1, Dihydropteroate synthase (P9WND1; experimental; PMID:23118010)
- Mycobacterium tuberculosis (strain CDC 1551 / Oshkosh): folP1, Dihydropteroate synthase (P9WND0; by similarity)

Literature: PMID:23118010
